MNXR142844: 3-hydroxy tetradecanoate (n-C14:0) exchange

Reaction: 3-hydroxy tetradecanoate (n-C14:0) [side 1] = 3-hydroxy tetradecanoate (n-C14:0) [side 2]
Mass and charge balanced. Transport between compartments.
Compounds:
- 3-hydroxy tetradecanoate (n-C14:0) (MNXM146921; biggM:3httdca)

The same reaction in each source database:
- BiGG EX_3httdca_e (3-hydroxy tetradecanoate (n-C14:0) exchange): 3-hydroxy tetradecanoate (n-C14:0) [model boundary] = 3-hydroxy tetradecanoate (n-C14:0) [extracellular]
